Relations of Homo sapiens WDR54 in Comparative Toxicogenomics Database, through Pathway Commons
Pathway Commons computed the links between genes from records about chemicals. Many just mean that two genes share a chemical or a treatment in the cited papers.

WDR54 has its expression controlled by INS [PMID 28628672]; NOG [PMID 27188386].
WDR54 has its state changed by AQP7 [PMID 11972053, 32406909]; AQP9 [PMID 11972053, 19341753, 32406909]; AS3MT [PMID 28537708, 32406909]; CTSL [PMID 23968587, 32406909]; GSTO1 [PMID 16930657, 32406909]; PNP [PMID 12928150, 19248796, 32406909]; SLCO1B1 [PMID 16479312, 32406909].
WDR54 is affected by 3-isobutyl-1-methyl-7H-xanthine [PMID 28628672]; 4,4'-sulfonyldiphenol [PMID 28628672]; 5-aza-2'-deoxycytidine [PMID 23300844]; Enterolactone [PMID 19167446]; T-2 toxin [PMID 31863870]; acrylamide [PMID 32763439]; aflatoxin B1 [PMID 23630614, 27153756]; arsenite(3-) [PMID 32406909]; benzo[a]pyrene [PMID 22316170, 34015484]; benzo[a]pyrene diol epoxide I [PMID 26238291]; bisphenol A [PMID 30903817, 34947998]; bisphenol F [PMID 28628672]; carbamazepine [PMID 25979313]; cisplatin [PMID 23300844, 27594783]; coumestrol [PMID 19167446]; cyclosporin A [PMID 20106945, 21632981, 25562108]; dexamethasone [PMID 28628672]; dioxygen [PMID 24236059]; diuron [PMID 35967413]; dorsomorphin [PMID 27188386]; glycidyl methacrylate [PMID 36641056]; indometacin [PMID 28628672]; ivermectin [PMID 32959892]; methylmercury chloride [PMID 23458150, 28001369]; perfluorooctanoic acid [PMID 36326898].
WDR54 is affected by phenylmercury acetate [PMID 26272509, 27188386]; quercetin [PMID 21632981]; sulforaphane [PMID 31838189]; thimerosal [PMID 27188386]; valproic acid [PMID 23179753, 25979313, 29154799].
WDR54 is in a complex with G3BP1.